Research progress of ECT2 and RhoA-related signaling pathways in gynecological tumors
Research progress of ECT2 and RhoA-related signaling pathways in gynecological tumors. Liying Sheng, et al. Front Cell Dev Biol. 2025;13(NA). PMC12246546, F5

(A1) ECT2 binds RhoA to GTP, which then activates ERK to produce p-ERK, which in turn increases the expression levels of MMP and VEGF; (A2) ATM activates RhoA and mediates the MAPK and ROCK pathways to regulate the expression level of cyclin D1 and participate in the DDR process; (A3) p53 is the substrate of ATM participating in DDR; ECT2 assists in ATM-mediated phosphorylation of p53; (B) The ECT2-RhoB-JNK pathway leads to cell death by triggering the pro-apoptotic protein Bim

Candidate Homo sapiens genes, from OCR of the figure and alias matching: RHOA, ECT2, CCND1, ATM, RHOB
